9-cis, 11-trans-octadecadienoyl-CoA degradation (isomerase-dependent)

Organism: Saccharomyces cerevisiae S288C
Source: YeastCyc 27.5

Steps:
1. 9-cis, 11-trans-octadecadienoyl-CoA + 2 coenzyme A + 2 NAD+ + 2 oxygen + 2 H2O => 5-cis, 7-trans-tetradecadienoyl-CoA + 2 acetyl-CoA + 2 NADH + 2 hydrogen peroxide + 2 H+ (RXN-14795)
   no enzyme is linked to this step in the database
2. 5-cis, 7-trans-tetradecadienoyl-CoA + oxygen => 2-trans, 5-cis, 7-trans-tetradecatrienoyl-CoA + hydrogen peroxide (EC 1.3.3.6; RXN-14796)
   enzyme: fatty acyl-CoA oxidase, encoded by POX1 (YGL205W); evidence: experimental, PMID 2189786, 11431484
3. 2-trans, 5-cis, 7-trans-tetradecatrienoyl-CoA + H2O => (3R)-hydroxy- 5-cis, 7-trans-tetradecadienoyl-CoA (EC 4.2.1.119; RXN-14797)
   enzyme: trans--2-enoyl-CoA hydratase 2, encoded by FOX2 (YKR009C); evidence: experimental, PMID 1551874, 10497229, 16574148
4. (3R)-hydroxy- 5-cis, 7-trans-tetradecadienoyl-CoA + NAD+ => 5-cis, 7-trans-3-oxo-tetradecadienoyl-CoA + NADH + H+ (EC 1.1.1; RXN-14798)
   enzyme: 3-hydroxyacyl-CoA dehydrogenase, encoded by FOX2 (YKR009C); evidence: experimental, PMID 1551874, 10497229, 16574148
5. 5-cis, 7-trans-3-oxo-tetradecadienoyl-CoA + coenzyme A => (3Z,5E)-dodeca-3,5-dienoyl-CoA + acetyl-CoA (EC 2.3.1.16; RXN-14799)
   enzyme: 3-ketoacyl-CoA thiolase, encoded by POT1 (YIL160C); evidence: experimental, PMID 7754706, 9402066, 7812714
6. (3Z,5E)-dodeca-3,5-dienoyl-CoA => (2E,5E)-dodeca-2,5-dienoyl-CoA (EC 5.3.3.8; RXN-14800)
   enzyme: putative dodecenoyl-CoA isomerase, encoded by DCI1 (YOR180C)
   enzyme: Δ3-Δ2-enoyl-CoA isomerase, encoded by ECI1 (YLR284C); evidence: experimental, PMID 9837886, 9813046
7. (2E,5E)-dodeca-2,5-dienoyl-CoA + H2O => (3R)-hydroxy-5-trans-dodecenoyl-CoA (EC 4.2.1.119; RXN-14801)
   enzyme: trans--2-enoyl-CoA hydratase 2, encoded by FOX2 (YKR009C); evidence: experimental, PMID 1551874, 10497229, 16574148
8. (3R)-hydroxy-5-trans-dodecenoyl-CoA + NAD+ => (5E)-3-oxo-dodec-5-enoyl-CoA + NADH + H+ (EC 1.1.1; RXN-14802)
   enzyme: 3-hydroxyacyl-CoA dehydrogenase, encoded by FOX2 (YKR009C); evidence: experimental, PMID 1551874, 10497229, 16574148
9. (5E)-3-oxo-dodec-5-enoyl-CoA + coenzyme A => (3E)-dec-3-enoyl-CoA + acetyl-CoA (EC 2.3.1.16; RXN-14803)
   enzyme: 3-ketoacyl-CoA thiolase, encoded by POT1 (YIL160C); evidence: experimental, PMID 7754706, 9402066, 7812714
10. (3E)-dec-3-enoyl-CoA <=> (2E)-dec-2-enoyl-CoA (EC 5.3.3.8; RXN-14804)
   enzyme: putative dodecenoyl-CoA isomerase, encoded by DCI1 (YOR180C)
   enzyme: Δ3-Δ2-enoyl-CoA isomerase, encoded by ECI1 (YLR284C); evidence: experimental, PMID 9837886, 9813046

Genes (5): POX1, FOX2, POT1, DCI1, ECI1

Identifier: PWY-7340
Pathway class: Fatty Acid Degradation
Linked pathways: (2E)-dec-2-enoyl-CoA -> fatty acid β-oxidation (peroxisome); 3-hydroxy-decanoyl-CoA -> fatty acid β-oxidation (peroxisome); 5-cis, 7-trans-tetradecadienoyl-CoA -> after 2 cycles of β-oxidation
Evidence: experimental
References: PMID 15522764, 12055356, 12697341, 14523547, 8685242, 10209132, 9634754, 18657232, 16040271, 11566445, 11679353, 16347790, 2189786, 11431484, 1551874, 10497229, 16574148, 7754706, 9402066, 7812714, 9837886, 9813046

Summary:
General background

9-cis-11-trans-Octadecadienoate and 10-trans, 12-cis-octadecanoate belong to the compound family of positional and geometric isomers of linoleate (9-cis, 12-cis-octadecadienoate) known as conjugated linoleic acids (CLAs). The odd numbered conjugated 9-cis,11-trans-octadecadienoate (rumenic acid) and its even numbered conjugated isomer are found in dairy products and meat and arise through microbial conversion of linoleate in ruminant animals [PMID 15522764]. As component of human nutrition CLAs have been thoroughly researched and reported in animal studies to convey numerous beneficial properties. Amongst others CLAs have been associated with anticancer, anti-arteriosclerosis, immune strengthening and body fat reduction traits [PMID 12055356] but are also connected to studies with detrimental effects (reviewed in [PMID 15522764]). Saccharomyces cerevisiae is able to grow on various carbon sources including fatty acids. Saturated fatty acids or fatty acids with trans-double bonds at even-numbered positions can be completely degraded in the β-oxidation cycle (fatty acid β-oxidation (peroxisome)) [PMID 12697341]. However, unsaturated fatty acids with cis- and/or trans-double bonds at odd-numbered positions entails the involvement of so-called auxiliary enzymes (see oleate β-oxidation (isomerase-dependent) and oleate β-oxidation (thioesterase-dependent)) [PMID 12697341, 14523547, 8685242].

The degradation of the cis, trans-unsaturated fatty acid 9-cis,11-trans-octadecadienoate in Saccharomyces (this pathway) has been investigated by monitoring the formation of polyhydroxyalkanoates (see polyhydroxydecanoate biosynthesis) [PMID 16040271]. The commonly used method to study the degradation of unsaturated fatty acids in yeast such as observing clearing zones around colonies growing on media which provide those fatty acids as sole carbon source had been shown to be limited in detecting certain intermediates in the 9-cis,11-trans-octadecadienoate degradation pathway [PMID 11566445]. The formation of polymers from polyhydroxyalkanoates (PHAs) had been originally developed for commercial purposes by producing protein-based polymers and elastomers as part of the efforts to produce renewable and biodegradable raw materials [PMID 10209132, 9634754]. However, it rapidly became apparent that the polyhydroxyalkanoate (PHA) polymerization method also represented a powerful tool to follow carbon fluxes, monitor substrate specificities, detect and engineer new metabolic routes and analyze quantity and quality of unusual fatty acid degradation intermediates in a variety of organisms [PMID 9634754, 11679353, 10571864, 18657232]. 

About the pathway

By introducing a bacterial PHA synthase from Pseudomonads modified for yeast peroxisomal targeting which polymerizes the various 3-hydroxy-acyl-CoA species generated in the β-oxidation cycle (see fatty acid β-oxidation (peroxisome)) it is now possible to determine the composition and amount of the substrates and intermediates in a range from 5 to 16 carbons in length [PMID 16347790, 11679353]. The degradation of 9-cis,11-trans-octadecadienoate following the fatty acid activation to form the respective CoA derivative occurs in a pathway which combines one auxiliary enzyme with core-enzymes of the β-oxidation cycle. Utilizing yeast single and double mutants, i.e. Δeci1, Δsps19, Δdci1, Δeci1Δdci1, Δeci1Δsps19 and Δdci1Δsps19 evaluating the quantity and monomer composition of the synthesized PHA the pathway sequences degrading 9-cis,11-trans-octadecadienoate could be determined [PMID 16040271].

 There are four potential pathways which can be considered in the degradation of 9-cis, 11-trans-octadecadienoyl-CoA, one of them employing only Δ3-Δ2-enoyl-CoA isomerase (ECI1) whereas the other three depend at one point or another on the participation of Δ3,5,Δ2,4-dienoyl-CoA isomerase (DCI1). The isomerase-dependent pathway (this pathway) produces the intermediate (3R)-hydroxy-5-trans-dodecenoyl-CoA which is a unique marker for the pathway as it is not generated by β-oxidation of endogenous yeast fatty acids. In addition the increase or decrease in the amount of this 12:1 monomer by analyzing the various mutants indicated what auxiliary enzymes are involved in the pathway and excluded the participation of Δ3,5,Δ2,4-dienoyl-CoA isomerase (DCI1) [PMID 16040271]. The first part of the pathways is catalyzed by the β-oxidation enzymes POX1 [PMID 2189786, 11431484], the multifunctional enzyme FOX2 [PMID 1551874, 10497229, 16574148] and the 3-keto-thiolase (POT1) [PMID 7754706, 9402066, 7812714] up to the formation of (3Z,5E)-dodeca-3,5-dienoyl-CoA. At this point the pathway employs Δ3-Δ2-enoyl-CoA isomerase (ECI1) [PMID 9837886, 9813046] to direct further degradation and also to convert (3E)-dec-3-enoyl-CoA to (2E)-dec-2-enoyl-CoA which is an eligible substrate for the core β-oxidation cycle.
